Influence of extracellular vesicles derived from mesenchymal stem/stromal cells on factors related to wound healing
Extracellular vesicles from mesenchymal stem/stromal cells as emerging tools in wound healing: mechanisms and therapeutic potential. Weronika Uminska, et al. Stem Cell Res Ther. 2026;17(NA). PMC12798021, F2

Influence of extracellular vesicles derived from mesenchymal stem/stromal cells on factors related to wound healing. TNF-α Tumor Necrosis Factor alpha, IL-6 Interleukin-6, IL-8 Interleukin-8, IL-1b Interleukin-1 beta, IL-10 Interleukin-10, NF-κB Nuclear Factor kappa-light-chain-enhancer of activated B cells, Cas-8 Caspase-8, M1 Macrophages with a pro-inflammatory phenotype, M2 Macrophages with anti-inflammatory phenotype, VEGF Vascular Endothelial Growth Factor, Ang-1 Angiopoietin 1, Ang-2 Angiopoietin-2, MMPs matrix metalloproteinases, TGFβ-1 Transforming Growth Factor, COL1A1 Collagen Type I Alpha 1 Chain; COL1A2 Collagen Type I Alpha 2 Chain, COL3A1 Collagen Type III Alpha 1 Chain, α-SMA Alpha-Smooth Muscle Actin, FGF2 Fibroblast Growth Factor 2, ELN Elastin, PI3K-AKT-mTOR-HIF-1α Signalling pathway involved in regulation of angiogenesis and wound healing, ITCH/JUNB/IRE1α Signalling pathway

Candidate Homo sapiens genes, from OCR of the figure and alias matching: IL1B, FGF2, ELN, COL1A1, TGFB1, JUNB, ITCH, COL3A1
